MNXR142943: Coprogen unloaded (no Fe(III)) exchange

Reaction: desferricoprogen (MNXM1107862) [side 1] = desferricoprogen (MNXM1107862) [side 2]
Mass and charge balanced. Transport between compartments.
Compounds:
- desferricoprogen (MNXM1107862; chebi:83125), C35H56N6O13, charge 0, SMILES CC(=O)N[C@@H](CCCN(O)C(=O)/C=C(\C)CCO)C(=O)OCC/C(C)=C/C(=O)N(O)CCC[C@@H]1NC(=O)[C@H](CCCN(O)C(=O)/C=C(\C)CCO)NC1=O

The same reaction in each source database:
- BiGG EX_cpgn_un_e (Coprogen unloaded (no Fe(III)) exchange): Coprogen unloaded (no Fe(III)) [model boundary] = Coprogen unloaded (no Fe(III)) [extracellular]
